# Benzo[a]pyrene + Oxygen + NADH + H+ <=> Benzo[a]pyrene-cis-9,10-dihydrodiol + NAD+
KEGG reaction R09159

[Equation]
Benzo[a]pyrene + Oxygen + NADH + H+ <=> Benzo[a]pyrene-cis-9,10-dihydrodiol + NAD+

[Compounds]
  NAD+ (C00003, C21H28N7O14P2)
  NADH (C00004, C21H29N7O14P2)
  Oxygen (C00007, O2)
  H+ (C00080, H)
  Benzo[a]pyrene (C07535, C20H12)
  Benzo[a]pyrene-cis-9,10-dihydrodiol (C18276, C20H14O2)

[Substrate-product pairs]
  NAD+ / NADH (RC00001)
  Benzo[a]pyrene / Benzo[a]pyrene-cis-9,10-dihydrodiol (RC00091)

[Pathways]
  Polycyclic aromatic hydrocarbon degradation (map00624)
  Microbial metabolism in diverse environments (map01120)

[Enzymes]
  naphthalene 1,2-dioxygenase (EC 1.14.12.12)

[Orthologs]
  naphthalene 1,2-dioxygenase ferredoxin component (nahAb, nagAb, K14578)
  naphthalene 1,2-dioxygenase subunit alpha (nahAc, ndoB, K14579)
  naphthalene 1,2-dioxygenase subunit beta (nahAd, ndoC, K14580)
  naphthalene 1,2-dioxygenase ferredoxin reductase component (nahAa, nagAa, K14581)

[Comment]
  naphthalene 1,2-dioxygenase
